Regulated entity: RNASE3
Type: protein
Organism: Homo sapiens
Identifier: P12724
Protein name: Eosinophil cationic protein

Curated causal relations that act on it:
- EPX (Eosinophil peroxidase) up-regulates the activity of RNASE3 by post translational modification.
  Evidence (PMID 18694936; Homo sapiens, eosinophil): Human eosinophils are bone marrow-derived, non-dividing granulocytes of the innate immune system, which store the highly cationic proteins eosinophil peroxidase (EPO), major basic protein (MBP), eosinophil-derived neurotoxin (EDN), and eosinophil cationic protein (ECP) in secondary granules. we demonstrated that Tyr nitration of the eosinophil granule proteins is exclusively mediated by EPO, in the presence of functional NADPH oxidase and minute amounts of NOx. EPO appears to nitrate itself via an autocatalytic mechanism.